Reaction: H2O + Uridine <-> Uracil + D-Ribose (SABIO-RK)

Saccharomyces cerevisiae: uridine nucleosidase (EC 3.2.2.3).
  - Uridine + H2O => D-Ribose + Uracil; rate law Competitive product inhibition; pH 7.2, 37 °C; concentration(D-Ribose) 0 to 0.01 M, Ki(D-Ribose) 0.0072 M, concentration(Uridine) 0.0001 to 0.0002 M
  - Uridine + H2O => D-Ribose + Uracil; rate law Competitive inhibition; pH 7.2, 37 °C; concentration(Uridine) 0.0001 to 0.0002 M, Ki(Glucose 6-phosphate) 0.00019 M, concentration(Glucose 6-phosphate) 0 to 0.0003 M
  - Uridine + H2O => D-Ribose + Uracil; rate law Competitive inhibition; pH 7.2, 37 °C; concentration(5-Methyl-uridine) 0 to 0.00016 M, Ki(5-Methyl-uridine) 7e-05 M, concentration(Uridine) 9e-05 to 0.00018 M
Saccharomyces cerevisiae: uridine nucleosidase (EC 3.2.2.3), URH1 (Q04179). Source: Bakers' yeast uridine nucleosidase. Purification, composition, and physical and enzymatic properties (PMID 237897).
  - Uridine + H2O => Uracil + D-Ribose; pH 7.2, 37 °C; Km(Uridine) 0.00086 M